Organism: Aeromonas salmonicida

Sub-pathway: chorismate from D-erythrose 4-phosphate and phosphoenolpyruvate
Step 6 of 7: 3-phosphoshikimate 1-carboxyvinyltransferase, gene aroA, UniProt Q03321, EC 2.5.1.19
  3-phosphoshikimate + phosphoenolpyruvate => 5-O-(1-carboxyvinyl)-3-phosphoshikimate + phosphate [RHEA:21256]
  Location: Cytoplasm
  Evidence for the pathway: by sequence model

Pathway: chorismate biosynthesis (metabolic intermediate biosynthesis) in Aeromonas salmonicida.
